EC 1.1.1.141: 15-hydroxyprostaglandin dehydrogenase (NAD(+))

Reaction catalysed:
- prostaglandin E2 + NAD(+) = 15-oxoprostaglandin E2 + NADH + H(+)
Other names: 15-hydroxyprostaglandin dehydrogenase
Comments:
- Acts on prostaglandins E2, F2alpha and B1, but not on prostaglandin D2 (cf. EC 1.1.1.196 and EC 1.1.1.197).
Class: Oxidoreductases (EC 1.-.-.-) > Acting on the CH-OH group of donors (EC 1.1.-.-) > With NAD(+) or NADP(+) as acceptor (EC 1.1.1.-)
Rhea reactions: prostaglandin E2 + NAD(+) = 15-oxoprostaglandin E2 + NADH + H(+) (RHEA:11876)

Swiss-Prot proteins (6 in 6 organisms):
- Bos taurus (Bovine): HPGD (Q3T0C2)
- Cavia porcellus (Guinea pig): HPGD (P70684)
- Homo sapiens (Human): HPGD (P15428)
- Macaca fascicularis (Crab-eating macaque) (Cynomolgus monkey): HPGD (Q8MJY8)
- Mus musculus (Mouse): Hpgd (Q8VCC1)
- Rattus norvegicus (Rat): Hpgd (O08699)
